GNAS (part 2 of 3)
Type: protein
Organism: Homo sapiens
Identifier: P63092
Protein name: Guanine nucleotide-binding protein G(s) subunit alpha isoforms short

Curated causal relations that act on it:
1. F2RL1 (Proteinase-activated receptor 2) up-regulates the activity of GNAS by binding.
  Evidence (PMID 31160049; Homo sapiens; GPCR-Ga dataset): Here we systematically quantified ligand-induced interactions between 148 GPCRs and all 11 unique G alpha subunit C-termini. For each receptor, we probed chimeric G alpha subunit activation via a transforming growth factor-alpha (TGF alpha) shedding response in HEK293 cells lacking endogenous Gq/11- and G12/13- signaling.   We defined positive coupling if any member of the subfamily scored LogRAi ≥ -1 and negative coupling if all of the members scored LogRAi < -1 (Figure 3A-B). ROC analysis gives AUC = 0.78 (Figure S4A) when considering high-confidence known coupling data and suggested a threshold of LogRAi ≥ -1.0 for defining true couplings.   The score associated to this interaction has a LogRAi ≥ -1.0.
2. F2RL2 (Proteinase-activated receptor 3) up-regulates the activity of GNAS by binding.
  Evidence (PMID 31160049; Homo sapiens; GPCR-Ga dataset): Here we systematically quantified ligand-induced interactions between 148 GPCRs and all 11 unique G alpha subunit C-termini. For each receptor, we probed chimeric G alpha subunit activation via a transforming growth factor-alpha (TGF alpha) shedding response in HEK293 cells lacking endogenous Gq/11- and G12/13- signaling.   We defined positive coupling if any member of the subfamily scored LogRAi ≥ -1 and negative coupling if all of the members scored LogRAi < -1 (Figure 3A-B). ROC analysis gives AUC = 0.78 (Figure S4A) when considering high-confidence known coupling data and suggested a threshold of LogRAi ≥ -1.0 for defining true couplings.   The score associated to this interaction has a LogRAi ≥ -1.0.
3. F2RL3 (Proteinase-activated receptor 4) up-regulates the activity of GNAS by binding.
  Evidence (PMID 31160049; Homo sapiens; GPCR-Ga dataset): Here we systematically quantified ligand-induced interactions between 148 GPCRs and all 11 unique G alpha subunit C-termini. For each receptor, we probed chimeric G alpha subunit activation via a transforming growth factor-alpha (TGF alpha) shedding response in HEK293 cells lacking endogenous Gq/11- and G12/13- signaling.   We defined positive coupling if any member of the subfamily scored LogRAi ≥ -1 and negative coupling if all of the members scored LogRAi < -1 (Figure 3A-B). ROC analysis gives AUC = 0.78 (Figure S4A) when considering high-confidence known coupling data and suggested a threshold of LogRAi ≥ -1.0 for defining true couplings.   The score associated to this interaction has a LogRAi ≥ -1.0.
4. FFAR1 (Free fatty acid receptor 1) up-regulates the activity of GNAS by binding.
  Evidence (PMID 31160049; Homo sapiens; GPCR-Ga dataset): Here we systematically quantified ligand-induced interactions between 148 GPCRs and all 11 unique G alpha subunit C-termini. For each receptor, we probed chimeric G alpha subunit activation via a transforming growth factor-alpha (TGF alpha) shedding response in HEK293 cells lacking endogenous Gq/11- and G12/13- signaling.   We defined positive coupling if any member of the subfamily scored LogRAi ≥ -1 and negative coupling if all of the members scored LogRAi < -1 (Figure 3A-B). ROC analysis gives AUC = 0.78 (Figure S4A) when considering high-confidence known coupling data and suggested a threshold of LogRAi ≥ -1.0 for defining true couplings.   The score associated to this interaction has a LogRAi ≥ -1.0.
5. FFAR2 (Free fatty acid receptor 2) up-regulates the activity of GNAS by binding.
  Evidence (PMID 31160049; Homo sapiens; GPCR-Ga dataset): Here we systematically quantified ligand-induced interactions between 148 GPCRs and all 11 unique G alpha subunit C-termini. For each receptor, we probed chimeric G alpha subunit activation via a transforming growth factor-alpha (TGF alpha) shedding response in HEK293 cells lacking endogenous Gq/11- and G12/13- signaling.   We defined positive coupling if any member of the subfamily scored LogRAi ≥ -1 and negative coupling if all of the members scored LogRAi < -1 (Figure 3A-B). ROC analysis gives AUC = 0.78 (Figure S4A) when considering high-confidence known coupling data and suggested a threshold of LogRAi ≥ -1.0 for defining true couplings.   The score associated to this interaction has a LogRAi ≥ -1.0.
6. FFAR4 (Free fatty acid receptor 4) up-regulates the activity of GNAS by binding.
  Evidence (PMID 31160049; Homo sapiens; GPCR-Ga dataset): Here we systematically quantified ligand-induced interactions between 148 GPCRs and all 11 unique G alpha subunit C-termini. For each receptor, we probed chimeric G alpha subunit activation via a transforming growth factor-alpha (TGF alpha) shedding response in HEK293 cells lacking endogenous Gq/11- and G12/13- signaling.   We defined positive coupling if any member of the subfamily scored LogRAi ≥ -1 and negative coupling if all of the members scored LogRAi < -1 (Figure 3A-B). ROC analysis gives AUC = 0.78 (Figure S4A) when considering high-confidence known coupling data and suggested a threshold of LogRAi ≥ -1.0 for defining true couplings.   The score associated to this interaction has a LogRAi ≥ -1.0.
7. FZD7 (Frizzled-7) up-regulates the activity of GNAS by binding.
  Evidence (PMID 22944199; Homo sapiens): Wnt7a binding to fzd7 activates pi3k through a g protein alpha s- dependent mechanism.
8. Frizzled (protein family: FZD9, FZD6, FZD7, FZD5, FZD2, FZD8, FZD3, FZD4, FZD10, FZD1) up-regulates the activity of GNAS by binding.
  Evidence (PMID 22944199; Homo sapiens, muscle, skeletal muscle): Wnt7a binding to fzd7 activates pi3k through a g protein alpha s- dependent mechanism.
9. GCGR (Glucagon receptor) up-regulates the activity of GNAS by binding.
  Evidence (PMID 35302493; Homo sapiens, HEK-293A cell; Subtype(s): GsL; Source: Bouvier, Martemyanov; Cell line: HEK293T (Bouvier, Martemyanov); % of 1' G protein subtype (GproteinDb merged): 100%): This study describes the development and validation of a genetically encoded ebBRET-based biosensor platform allowing live-cell mapping of GPCR-G protein coupling preferences covering 12 heterotrimeric G proteins. Profiling of 100 therapeutically relevant human GPCRs resulted in 1500 pathway-specific concentration-response curves and revealed a great diversity of coupling profiles ranging from exquisite selectivity to broad promiscuity.In our dataset, which is the first using unmodified GPCRs and Gα proteins (except for Gs), 29% of the receptors coupled to only one family, whereas others displayed more promiscuity by coupling to 2, 3, or 4 families (36%, 25%, and 10%, respectively).
  Evidence (PMID 37742189; Homo sapiens, HEK-293A cell; Subtype(s): GsL; Source: Bouvier, Martemyanov; Cell line: HEK293T (Bouvier, Martemyanov); % of 1' G protein subtype (GproteinDb merged): 100%): Here, we quantitatively measure the enzymatic activity of GPCRs in living cells and reveal the G protein selectivity of 124 GPCRs with the exact rank order of their G protein preference. Using this information, we establish a classification of GPCRs by functional selectivity, discover the existence of a G12/13-coupled receptor, G15-coupled receptors, and a variety of subclasses for Gi/o-, Gq-, and Gs-coupled receptors, culminating in development of the predictive algorithm of G protein selectivity.
  Evidence (PMID 12626323; Homo sapiens): Glucagon signals through its receptor on the cell surface (Fig.1). The binding of glucagon to the extracellular loops of the glucagon receptor results in conformational changes of the latter, leading to subsequent activation of the coupled G proteins. At least two classes of G proteins are known to be associated with and involved in the signal transduction of the glucagon receptor, namely Gsα and Gq. The activation of Gsα leads to activation of adenylate cyclase, increase in intracellular cAMP levels, and subsequent activation of protein kinase A (PKA).
10. GHRHR (Growth hormone-releasing hormone receptor) up-regulates the activity of GNAS by binding.
  Evidence (PMID 37742189; Homo sapiens, HEK-293A cell; Subtype(s): GsL; Source: Martemyanov; Cell line: HEK293T (Martemyanov); % of 1' G protein subtype (GproteinDb merged): 100%): Here, we quantitatively measure the enzymatic activity of GPCRs in living cells and reveal the G protein selectivity of 124 GPCRs with the exact rank order of their G protein preference. Using this information, we establish a classification of GPCRs by functional selectivity, discover the existence of a G12/13-coupled receptor, G15-coupled receptors, and a variety of subclasses for Gi/o-, Gq-, and Gs-coupled receptors, culminating in development of the predictive algorithm of G protein selectivity.
11. GHSR (Growth hormone secretagogue receptor type 1) up-regulates the activity of GNAS by binding.
  Evidence (PMID 31160049; Homo sapiens; GPCR-Ga dataset): Here we systematically quantified ligand-induced interactions between 148 GPCRs and all 11 unique G alpha subunit C-termini. For each receptor, we probed chimeric G alpha subunit activation via a transforming growth factor-alpha (TGF alpha) shedding response in HEK293 cells lacking endogenous Gq/11- and G12/13- signaling.   We defined positive coupling if any member of the subfamily scored LogRAi ≥ -1 and negative coupling if all of the members scored LogRAi < -1 (Figure 3A-B). ROC analysis gives AUC = 0.78 (Figure S4A) when considering high-confidence known coupling data and suggested a threshold of LogRAi ≥ -1.0 for defining true couplings.   The score associated to this interaction has a LogRAi ≥ -1.0.
12. GIPR (Gastric inhibitory polypeptide receptor) up-regulates the activity of GNAS by binding.
  Evidence (PMID 37742189; Homo sapiens, HEK-293A cell; Subtype(s): GsL; Source: Bouvier, Martemyanov; Cell line: HEK293T (Bouvier, Martemyanov); % of 1' G protein subtype (GproteinDb merged): 100%): Here, we quantitatively measure the enzymatic activity of GPCRs in living cells and reveal the G protein selectivity of 124 GPCRs with the exact rank order of their G protein preference. Using this information, we establish a classification of GPCRs by functional selectivity, discover the existence of a G12/13-coupled receptor, G15-coupled receptors, and a variety of subclasses for Gi/o-, Gq-, and Gs-coupled receptors, culminating in development of the predictive algorithm of G protein selectivity.
  Evidence (PMID 35302493; Homo sapiens, HEK-293A cell; Subtype(s): GsL; Source: Bouvier, Martemyanov; Cell line: HEK293T (Bouvier, Martemyanov); % of 1' G protein subtype (GproteinDb merged): 100%): This study describes the development and validation of a genetically encoded ebBRET-based biosensor platform allowing live-cell mapping of GPCR-G protein coupling preferences covering 12 heterotrimeric G proteins. Profiling of 100 therapeutically relevant human GPCRs resulted in 1500 pathway-specific concentration-response curves and revealed a great diversity of coupling profiles ranging from exquisite selectivity to broad promiscuity.In our dataset, which is the first using unmodified GPCRs and Gα proteins (except for Gs), 29% of the receptors coupled to only one family, whereas others displayed more promiscuity by coupling to 2, 3, or 4 families (36%, 25%, and 10%, respectively).
  Evidence (PMID 35065096; Homo sapiens, pancreatic beta cell): The GPCRs are allocated in five families where the GLP-1R and GIPR are found within the secretin family, also classified as class B [31,32]. Upon stimulation by an extracellular stimuli (ligand), GPCRs undergo conformational changes, and triggers downstream intracellular signals by coupling with G proteins (or other intracellular proteins such as arrestins), causing a wide range of both physiological and pathological processes.To stimulate insulin secretion, and in the presence of elevated blood glucose concentrations, GLP-1R activation in pancreatic beta cells promote recruitment and activation of Gαs protein leading to adenylate cyclase-mediated cAMP production, elevation of Ca2+, and ERK1/2 phosphorylation (Fig. 3)
13. GLP1R (Glucagon-like peptide 1 receptor) up-regulates the activity of GNAS by binding.
  Evidence (PMID 35065096; Homo sapiens, pancreatic beta cell): The GPCRs are allocated in five families where the GLP-1R and GIPR are found within the secretin family, also classified as class B [31,32]. Upon stimulation by an extracellular stimuli (ligand), GPCRs undergo conformational changes, and triggers downstream intracellular signals by coupling with G proteins (or other intracellular proteins such as arrestins), causing a wide range of both physiological and pathological processes.To stimulate insulin secretion, and in the presence of elevated blood glucose concentrations, GLP-1R activation in pancreatic beta cells promote recruitment and activation of Gαs protein leading to adenylate cyclase-mediated cAMP production, elevation of Ca2+, and ERK1/2 phosphorylation (Fig. 3)
  Evidence (PMID 37742189; Homo sapiens, HEK-293A cell; Subtype(s): GsL; Source: Bouvier, Martemyanov; Cell line: HEK293T (Bouvier, Martemyanov); % of 1' G protein subtype (GproteinDb merged): 100%): Here, we quantitatively measure the enzymatic activity of GPCRs in living cells and reveal the G protein selectivity of 124 GPCRs with the exact rank order of their G protein preference. Using this information, we establish a classification of GPCRs by functional selectivity, discover the existence of a G12/13-coupled receptor, G15-coupled receptors, and a variety of subclasses for Gi/o-, Gq-, and Gs-coupled receptors, culminating in development of the predictive algorithm of G protein selectivity.
  Evidence (PMID 35302493; Homo sapiens, HEK-293A cell; Subtype(s): GsL; Source: Bouvier, Martemyanov; Cell line: HEK293T (Bouvier, Martemyanov); % of 1' G protein subtype (GproteinDb merged): 100%): This study describes the development and validation of a genetically encoded ebBRET-based biosensor platform allowing live-cell mapping of GPCR-G protein coupling preferences covering 12 heterotrimeric G proteins. Profiling of 100 therapeutically relevant human GPCRs resulted in 1500 pathway-specific concentration-response curves and revealed a great diversity of coupling profiles ranging from exquisite selectivity to broad promiscuity.In our dataset, which is the first using unmodified GPCRs and Gα proteins (except for Gs), 29% of the receptors coupled to only one family, whereas others displayed more promiscuity by coupling to 2, 3, or 4 families (36%, 25%, and 10%, respectively).
14. GLP2R (Glucagon-like peptide 2 receptor) up-regulates the activity of GNAS by binding.
  Evidence (PMID 37742189; Homo sapiens, HEK-293A cell; Subtype(s): GsL; Source: Bouvier, Martemyanov; Cell line: HEK293T (Bouvier, Martemyanov); % of 1' G protein subtype (GproteinDb merged): 100%): Here, we quantitatively measure the enzymatic activity of GPCRs in living cells and reveal the G protein selectivity of 124 GPCRs with the exact rank order of their G protein preference. Using this information, we establish a classification of GPCRs by functional selectivity, discover the existence of a G12/13-coupled receptor, G15-coupled receptors, and a variety of subclasses for Gi/o-, Gq-, and Gs-coupled receptors, culminating in development of the predictive algorithm of G protein selectivity.
  Evidence (PMID 35302493; Homo sapiens, HEK-293A cell; Subtype(s): GsL; Source: Bouvier, Martemyanov; Cell line: HEK293T (Bouvier, Martemyanov); % of 1' G protein subtype (GproteinDb merged): 100%): This study describes the development and validation of a genetically encoded ebBRET-based biosensor platform allowing live-cell mapping of GPCR-G protein coupling preferences covering 12 heterotrimeric G proteins. Profiling of 100 therapeutically relevant human GPCRs resulted in 1500 pathway-specific concentration-response curves and revealed a great diversity of coupling profiles ranging from exquisite selectivity to broad promiscuity.In our dataset, which is the first using unmodified GPCRs and Gα proteins (except for Gs), 29% of the receptors coupled to only one family, whereas others displayed more promiscuity by coupling to 2, 3, or 4 families (36%, 25%, and 10%, respectively).
15. GNRHR (Gonadotropin-releasing hormone receptor) up-regulates the activity of GNAS by binding.
  Evidence (PMID 31160049; Homo sapiens; GPCR-Ga dataset): Here we systematically quantified ligand-induced interactions between 148 GPCRs and all 11 unique G alpha subunit C-termini. For each receptor, we probed chimeric G alpha subunit activation via a transforming growth factor-alpha (TGF alpha) shedding response in HEK293 cells lacking endogenous Gq/11- and G12/13- signaling.   We defined positive coupling if any member of the subfamily scored LogRAi ≥ -1 and negative coupling if all of the members scored LogRAi < -1 (Figure 3A-B). ROC analysis gives AUC = 0.78 (Figure S4A) when considering high-confidence known coupling data and suggested a threshold of LogRAi ≥ -1.0 for defining true couplings.   The score associated to this interaction has a LogRAi ≥ -1.0.
16. GPBAR1 (G protein-coupled bile acid receptor 1) up-regulates the activity of GNAS by binding.
  Evidence (PMID 37742189; Homo sapiens, HEK-293A cell; Subtype(s): GsL; Source: Bouvier, Martemyanov; Cell line: HEK293T (Bouvier, Martemyanov); % of 1' G protein subtype (GproteinDb merged): 100%): Here, we quantitatively measure the enzymatic activity of GPCRs in living cells and reveal the G protein selectivity of 124 GPCRs with the exact rank order of their G protein preference. Using this information, we establish a classification of GPCRs by functional selectivity, discover the existence of a G12/13-coupled receptor, G15-coupled receptors, and a variety of subclasses for Gi/o-, Gq-, and Gs-coupled receptors, culminating in development of the predictive algorithm of G protein selectivity.
  Evidence (PMID 35302493; Homo sapiens, HEK-293A cell; Subtype(s): GsL; Source: Bouvier, Martemyanov; Cell line: HEK293T (Bouvier, Martemyanov); % of 1' G protein subtype (GproteinDb merged): 100%): This study describes the development and validation of a genetically encoded ebBRET-based biosensor platform allowing live-cell mapping of GPCR-G protein coupling preferences covering 12 heterotrimeric G proteins. Profiling of 100 therapeutically relevant human GPCRs resulted in 1500 pathway-specific concentration-response curves and revealed a great diversity of coupling profiles ranging from exquisite selectivity to broad promiscuity.In our dataset, which is the first using unmodified GPCRs and Gα proteins (except for Gs), 29% of the receptors coupled to only one family, whereas others displayed more promiscuity by coupling to 2, 3, or 4 families (36%, 25%, and 10%, respectively).
17. GPER1 (G protein-coupled estrogen receptor 1) up-regulates the activity of GNAS by binding.
  Evidence (PMID 10696571): GPCRs transduce their signal via G-protein heterotrimers (αβγ) that dissociate in free Gα-subunit protein and Gβγ-subunit protein complexes following ligand stimulation; the activated receptor induces a conformational change in the associated G protein α-subunit leading to release of GDP followed by binding of GTP and α-subunit dissociation from the receptor.
18. GPR119 (Glucose-dependent insulinotropic receptor) up-regulates the activity of GNAS by binding.
  Evidence (PMID 31160049; Homo sapiens; GPCR-Ga dataset): Here we systematically quantified ligand-induced interactions between 148 GPCRs and all 11 unique G alpha subunit C-termini. For each receptor, we probed chimeric G alpha subunit activation via a transforming growth factor-alpha (TGF alpha) shedding response in HEK293 cells lacking endogenous Gq/11- and G12/13- signaling.   We defined positive coupling if any member of the subfamily scored LogRAi ≥ -1 and negative coupling if all of the members scored LogRAi < -1 (Figure 3A-B). ROC analysis gives AUC = 0.78 (Figure S4A) when considering high-confidence known coupling data and suggested a threshold of LogRAi ≥ -1.0 for defining true couplings.   The score associated to this interaction has a LogRAi ≥ -1.0.
19. GPR132 (Probable G protein-coupled receptor 132) up-regulates the activity of GNAS by binding.
  Evidence (PMID 31160049; Homo sapiens; GPCR-Ga dataset): Here we systematically quantified ligand-induced interactions between 148 GPCRs and all 11 unique G alpha subunit C-termini. For each receptor, we probed chimeric G alpha subunit activation via a transforming growth factor-alpha (TGF alpha) shedding response in HEK293 cells lacking endogenous Gq/11- and G12/13- signaling.   We defined positive coupling if any member of the subfamily scored LogRAi ≥ -1 and negative coupling if all of the members scored LogRAi < -1 (Figure 3A-B). ROC analysis gives AUC = 0.78 (Figure S4A) when considering high-confidence known coupling data and suggested a threshold of LogRAi ≥ -1.0 for defining true couplings.   The score associated to this interaction has a LogRAi ≥ -1.0.
20. GPR161 (G protein-coupled receptor 161) up-regulates the activity of GNAS by binding.
  Evidence (PMID 23332756; Homo sapiens): Shh signaling directs Gpr161 to be internalized from cilia, preventing its activity.
21. GPR174 (Probable G protein-coupled receptor 174) up-regulates the activity of GNAS by binding.
  Evidence (PMID 33886554; Homo sapiens, HBL-8 cell; Subtype(s): GsL; Source: Lambert; Cell line: HEK293 (Lambert); % of 1' G protein subtype (GproteinDb merged): 100%): Using this threshold G protein coupling was detected for 22 of the 48 receptors and 48 of the 240 pairings in our sample (Fig 3; S1 File). We detected constitutive coupling of 18 receptors to Gi1, 8 receptors to Gs, 6 receptors to Gq, 7 receptors to G13, and 9 receptors to G15. Of the 22 profiled receptors 11 are annotated for G protein coupling in the IUPHAR Guide to Pharmacology (GtoPdb), and within this set there was excellent agreement between our results and annotated coupling
  Evidence (PMID 31160049; Homo sapiens; GPCR-Ga dataset): Here we systematically quantified ligand-induced interactions between 148 GPCRs and all 11 unique G alpha subunit C-termini. For each receptor, we probed chimeric G alpha subunit activation via a transforming growth factor-alpha (TGF alpha) shedding response in HEK293 cells lacking endogenous Gq/11- and G12/13- signaling.   We defined positive coupling if any member of the subfamily scored LogRAi ≥ -1 and negative coupling if all of the members scored LogRAi < -1 (Figure 3A-B). ROC analysis gives AUC = 0.78 (Figure S4A) when considering high-confidence known coupling data and suggested a threshold of LogRAi ≥ -1.0 for defining true couplings.   The score associated to this interaction has a LogRAi ≥ -1.0.
22. GPR21 (Probable G protein-coupled receptor 21) up-regulates the activity of GNAS by binding.
  Evidence (PMID 33886554; Homo sapiens, HBL-11 cell; Subtype(s): GsL; Source: Lambert; Cell line: HEK293 (Lambert); % of 1' G protein subtype (GproteinDb merged): 100%): Using this threshold G protein coupling was detected for 22 of the 48 receptors and 48 of the 240 pairings in our sample (Fig 3; S1 File). We detected constitutive coupling of 18 receptors to Gi1, 8 receptors to Gs, 6 receptors to Gq, 7 receptors to G13, and 9 receptors to G15. Of the 22 profiled receptors 11 are annotated for G protein coupling in the IUPHAR Guide to Pharmacology (GtoPdb), and within this set there was excellent agreement between our results and annotated coupling
23. GPR26 (G protein-coupled receptor 26) up-regulates the activity of GNAS by binding.
  Evidence (PMID 33886554; Homo sapiens, BNL CL.2 cell; Subtype(s): GsL; Source: Lambert; Cell line: HEK293 (Lambert); % of 1' G protein subtype (GproteinDb merged): 100%): Using this threshold G protein coupling was detected for 22 of the 48 receptors and 48 of the 240 pairings in our sample (Fig 3; S1 File). We detected constitutive coupling of 18 receptors to Gi1, 8 receptors to Gs, 6 receptors to Gq, 7 receptors to G13, and 9 receptors to G15. Of the 22 profiled receptors 11 are annotated for G protein coupling in the IUPHAR Guide to Pharmacology (GtoPdb), and within this set there was excellent agreement between our results and annotated coupling
24. GPR4 (G protein-coupled receptor 4) up-regulates the activity of GNAS by binding.
  Evidence (PMID 33886554; Homo sapiens, HEK-293A cell; Subtype(s): GsL; Source: Bouvier, Lambert; Cell line: HEK293T (Bouvier); HEK293 (Lambert); % of 1' G protein subtype (GproteinDb merged): 100%)
  Evidence (PMID 35302493; Homo sapiens, HEK-293A cell; Subtype(s): GsL; Source: Bouvier, Lambert; Cell line: HEK293T (Bouvier); HEK293 (Lambert); % of 1' G protein subtype (GproteinDb merged): 100%): This study describes the development and validation of a genetically encoded ebBRET-based biosensor platform allowing live-cell mapping of GPCR-G protein coupling preferences covering 12 heterotrimeric G proteins. Profiling of 100 therapeutically relevant human GPCRs resulted in 1500 pathway-specific concentration-response curves and revealed a great diversity of coupling profiles ranging from exquisite selectivity to broad promiscuity.In our dataset, which is the first using unmodified GPCRs and Gα proteins (except for Gs), 29% of the receptors coupled to only one family, whereas others displayed more promiscuity by coupling to 2, 3, or 4 families (36%, 25%, and 10%, respectively).
25. GPR52 (G protein-coupled receptor 52) up-regulates the activity of GNAS by binding.
  Evidence (PMID 37742189; Homo sapiens, HEK-293A cell; Subtype(s): GsL; Source: Lambert, Martemyanov; Cell line: HEK293 (Lambert); HEK293T (Martemyanov); % of 1' G protein subtype (GproteinDb merged): 91%): Here, we quantitatively measure the enzymatic activity of GPCRs in living cells and reveal the G protein selectivity of 124 GPCRs with the exact rank order of their G protein preference. Using this information, we establish a classification of GPCRs by functional selectivity, discover the existence of a G12/13-coupled receptor, G15-coupled receptors, and a variety of subclasses for Gi/o-, Gq-, and Gs-coupled receptors, culminating in development of the predictive algorithm of G protein selectivity.
  Evidence (PMID 33886554; Homo sapiens, HEK-293A cell; Subtype(s): GsL; Source: Lambert, Martemyanov; Cell line: HEK293 (Lambert); HEK293T (Martemyanov); % of 1' G protein subtype (GproteinDb merged): 91%)
26. GPR62 (G protein-coupled receptor 62) up-regulates the activity of GNAS by binding.
  Evidence (PMID 33886554; Homo sapiens, KBM-5 cell; Subtype(s): GsL; Source: Lambert; Cell line: HEK293 (Lambert); % of 1' G protein subtype (GproteinDb merged): 100%): Using this threshold G protein coupling was detected for 22 of the 48 receptors and 48 of the 240 pairings in our sample (Fig 3; S1 File). We detected constitutive coupling of 18 receptors to Gi1, 8 receptors to Gs, 6 receptors to Gq, 7 receptors to G13, and 9 receptors to G15. Of the 22 profiled receptors 11 are annotated for G protein coupling in the IUPHAR Guide to Pharmacology (GtoPdb), and within this set there was excellent agreement between our results and annotated coupling
27. GPR65 (G protein-coupled receptor 65) up-regulates the activity of GNAS by binding.
  Evidence (PMID 33886554; Homo sapiens, HEK-293A cell; Subtype(s): GsL; Source: Bouvier, Lambert; Cell line: HEK293T (Bouvier); HEK293 (Lambert); % of 1' G protein subtype (GproteinDb merged): 73%)
  Evidence (PMID 35302493; Homo sapiens, HEK-293A cell; Subtype(s): GsL; Source: Bouvier, Lambert; Cell line: HEK293T (Bouvier); HEK293 (Lambert); % of 1' G protein subtype (GproteinDb merged): 73%): This study describes the development and validation of a genetically encoded ebBRET-based biosensor platform allowing live-cell mapping of GPCR-G protein coupling preferences covering 12 heterotrimeric G proteins. Profiling of 100 therapeutically relevant human GPCRs resulted in 1500 pathway-specific concentration-response curves and revealed a great diversity of coupling profiles ranging from exquisite selectivity to broad promiscuity.In our dataset, which is the first using unmodified GPCRs and Gα proteins (except for Gs), 29% of the receptors coupled to only one family, whereas others displayed more promiscuity by coupling to 2, 3, or 4 families (36%, 25%, and 10%, respectively).
28. GPR68 (G protein-coupled receptor 68) up-regulates the activity of GNAS by binding.
  Evidence (PMID 35302493; Homo sapiens, HEK-293A cell; Subtype(s): GsL; Source: Bouvier; Cell line: HEK293T (Bouvier); % of 1' G protein subtype (GproteinDb merged): 44%): This study describes the development and validation of a genetically encoded ebBRET-based biosensor platform allowing live-cell mapping of GPCR-G protein coupling preferences covering 12 heterotrimeric G proteins. Profiling of 100 therapeutically relevant human GPCRs resulted in 1500 pathway-specific concentration-response curves and revealed a great diversity of coupling profiles ranging from exquisite selectivity to broad promiscuity.In our dataset, which is the first using unmodified GPCRs and Gα proteins (except for Gs), 29% of the receptors coupled to only one family, whereas others displayed more promiscuity by coupling to 2, 3, or 4 families (36%, 25%, and 10%, respectively).
29. GPR78 (G protein-coupled receptor 78) up-regulates the activity of GNAS by binding.
  Evidence (PMID 33886554; Homo sapiens, CH-1 cell; Subtype(s): GsL; Source: Lambert; Cell line: HEK293 (Lambert); % of 1' G protein subtype (GproteinDb merged): 100%): Using this threshold G protein coupling was detected for 22 of the 48 receptors and 48 of the 240 pairings in our sample (Fig 3; S1 File). We detected constitutive coupling of 18 receptors to Gi1, 8 receptors to Gs, 6 receptors to Gq, 7 receptors to G13, and 9 receptors to G15. Of the 22 profiled receptors 11 are annotated for G protein coupling in the IUPHAR Guide to Pharmacology (GtoPdb), and within this set there was excellent agreement between our results and annotated coupling
30. GRM1 (Metabotropic glutamate receptor 1) up-regulates the activity of GNAS by binding.
  Evidence (PMID 20055706; Homo sapiens, central nervous system): MGluRs are members of the G-protein-coupled receptor (GPCR) superfamily, the most abundant receptor gene family in the human genome. GPCRs are membrane-bound proteins that are activated by extracellular ligands such as light, peptides, and neurotransmitters, and transduce intracellular signals via interactions with G proteins. The resulting change in conformation of the GPCR induced by ligand binding activates the G protein, which is composed of a heterotrimeric complex of α, β, and γ subunits.
31. GRM2 (Metabotropic glutamate receptor 2) up-regulates the activity of GNAS by binding.
  Evidence (PMID 20055706; Homo sapiens, central nervous system): MGluRs are members of the G-protein-coupled receptor (GPCR) superfamily, the most abundant receptor gene family in the human genome. GPCRs are membrane-bound proteins that are activated by extracellular ligands such as light, peptides, and neurotransmitters, and transduce intracellular signals via interactions with G proteins. The resulting change in conformation of the GPCR induced by ligand binding activates the G protein, which is composed of a heterotrimeric complex of α, β, and γ subunits.
32. GRM3 (Metabotropic glutamate receptor 3) up-regulates the activity of GNAS by binding.
  Evidence (PMID 20055706; Homo sapiens, central nervous system): MGluRs are members of the G-protein-coupled receptor (GPCR) superfamily, the most abundant receptor gene family in the human genome. GPCRs are membrane-bound proteins that are activated by extracellular ligands such as light, peptides, and neurotransmitters, and transduce intracellular signals via interactions with G proteins. The resulting change in conformation of the GPCR induced by ligand binding activates the G protein, which is composed of a heterotrimeric complex of α, β, and γ subunits.
33. GRM4 (Metabotropic glutamate receptor 4) up-regulates the activity of GNAS by binding.
  Evidence (PMID 20055706; Homo sapiens, central nervous system): MGluRs are members of the G-protein-coupled receptor (GPCR) superfamily, the most abundant receptor gene family in the human genome. GPCRs are membrane-bound proteins that are activated by extracellular ligands such as light, peptides, and neurotransmitters, and transduce intracellular signals via interactions with G proteins. The resulting change in conformation of the GPCR induced by ligand binding activates the G protein, which is composed of a heterotrimeric complex of α, β, and γ subunits.
34. GRM5 (Metabotropic glutamate receptor 5) up-regulates the activity of GNAS by binding.
  Evidence (PMID 20055706; Homo sapiens, central nervous system): MGluRs are members of the G-protein-coupled receptor (GPCR) superfamily, the most abundant receptor gene family in the human genome. GPCRs are membrane-bound proteins that are activated by extracellular ligands such as light, peptides, and neurotransmitters, and transduce intracellular signals via interactions with G proteins. The resulting change in conformation of the GPCR induced by ligand binding activates the G protein, which is composed of a heterotrimeric complex of α, β, and γ subunits.
35. GRM6 (Metabotropic glutamate receptor 6) up-regulates the activity of GNAS by binding.
  Evidence (PMID 20055706; Homo sapiens, central nervous system): MGluRs are members of the G-protein-coupled receptor (GPCR) superfamily, the most abundant receptor gene family in the human genome. GPCRs are membrane-bound proteins that are activated by extracellular ligands such as light, peptides, and neurotransmitters, and transduce intracellular signals via interactions with G proteins. The resulting change in conformation of the GPCR induced by ligand binding activates the G protein, which is composed of a heterotrimeric complex of α, β, and γ subunits.
36. GRM7 (Metabotropic glutamate receptor 7) up-regulates the activity of GNAS by binding.
  Evidence (PMID 20055706; Homo sapiens, central nervous system): MGluRs are members of the G-protein-coupled receptor (GPCR) superfamily, the most abundant receptor gene family in the human genome. GPCRs are membrane-bound proteins that are activated by extracellular ligands such as light, peptides, and neurotransmitters, and transduce intracellular signals via interactions with G proteins. The resulting change in conformation of the GPCR induced by ligand binding activates the G protein, which is composed of a heterotrimeric complex of α, β, and γ subunits.
37. GRM8 (Metabotropic glutamate receptor 8) up-regulates the activity of GNAS by binding.
  Evidence (PMID 20055706; Homo sapiens, central nervous system): MGluRs are members of the G-protein-coupled receptor (GPCR) superfamily, the most abundant receptor gene family in the human genome. GPCRs are membrane-bound proteins that are activated by extracellular ligands such as light, peptides, and neurotransmitters, and transduce intracellular signals via interactions with G proteins. The resulting change in conformation of the GPCR induced by ligand binding activates the G protein, which is composed of a heterotrimeric complex of α, β, and γ subunits.
38. GRPR (Gastrin-releasing peptide receptor) up-regulates the activity of GNAS by binding.
  Evidence (PMID 31160049; Homo sapiens; GPCR-Ga dataset): Here we systematically quantified ligand-induced interactions between 148 GPCRs and all 11 unique G alpha subunit C-termini. For each receptor, we probed chimeric G alpha subunit activation via a transforming growth factor-alpha (TGF alpha) shedding response in HEK293 cells lacking endogenous Gq/11- and G12/13- signaling.   We defined positive coupling if any member of the subfamily scored LogRAi ≥ -1 and negative coupling if all of the members scored LogRAi < -1 (Figure 3A-B). ROC analysis gives AUC = 0.78 (Figure S4A) when considering high-confidence known coupling data and suggested a threshold of LogRAi ≥ -1.0 for defining true couplings.   The score associated to this interaction has a LogRAi ≥ -1.0.
39. HRH1 (Histamine H1 receptor) up-regulates the activity of GNAS by binding.
  Evidence (PMID 31160049; Homo sapiens; GPCR-Ga dataset): Here we systematically quantified ligand-induced interactions between 148 GPCRs and all 11 unique G alpha subunit C-termini. For each receptor, we probed chimeric G alpha subunit activation via a transforming growth factor-alpha (TGF alpha) shedding response in HEK293 cells lacking endogenous Gq/11- and G12/13- signaling.   We defined positive coupling if any member of the subfamily scored LogRAi ≥ -1 and negative coupling if all of the members scored LogRAi < -1 (Figure 3A-B). ROC analysis gives AUC = 0.78 (Figure S4A) when considering high-confidence known coupling data and suggested a threshold of LogRAi ≥ -1.0 for defining true couplings.   The score associated to this interaction has a LogRAi ≥ -1.0.
  Evidence (PMID 31142646; Homo sapiens, HEK-293A cell; Subtype(s): Gi1; Source: Bouvier, Lambert; Cell line: HEK293T (Bouvier); HEK293 (Lambert); % of 1' G protein subtype (GproteinDb merged): 34%): Here, we directly assess coupling between 14 representative GPCRs and 16 Gα subunits, including one wild-type Gα subunit from each of the four families and 12 chimeras with exchanged C termini. We use a sensitive bioluminescence resonance energy transfer (BRET) assay that provides control over both ligand and nucleotide binding, and allows direct comparison across G protein families. We find that the Gs- and Gq-coupled receptors we studied are relatively promiscuous and always couple to some extent to Gi1 heterotrimers. In contrast, Gi-coupled receptors are more selective. Our results with Gα subunit chimeras show that the Gα C terminus is important for coupling selectivity, but no more so than the Gα subunit core.
  Evidence (PMID 35302493; Homo sapiens, HEK-293A cell; Subtype(s): GsL; Source: Bouvier, Lambert; Cell line: HEK293T (Bouvier); HEK293 (Lambert); % of 1' G protein subtype (GproteinDb merged): 24%): This study describes the development and validation of a genetically encoded ebBRET-based biosensor platform allowing live-cell mapping of GPCR-G protein coupling preferences covering 12 heterotrimeric G proteins. Profiling of 100 therapeutically relevant human GPCRs resulted in 1500 pathway-specific concentration-response curves and revealed a great diversity of coupling profiles ranging from exquisite selectivity to broad promiscuity.In our dataset, which is the first using unmodified GPCRs and Gα proteins (except for Gs), 29% of the receptors coupled to only one family, whereas others displayed more promiscuity by coupling to 2, 3, or 4 families (36%, 25%, and 10%, respectively).
40. HRH2 (Histamine H2 receptor) up-regulates the activity of GNAS by binding.
  Evidence (PMID 31160049; Homo sapiens; GPCR-Ga dataset): Here we systematically quantified ligand-induced interactions between 148 GPCRs and all 11 unique G alpha subunit C-termini. For each receptor, we probed chimeric G alpha subunit activation via a transforming growth factor-alpha (TGF alpha) shedding response in HEK293 cells lacking endogenous Gq/11- and G12/13- signaling.   We defined positive coupling if any member of the subfamily scored LogRAi ≥ -1 and negative coupling if all of the members scored LogRAi < -1 (Figure 3A-B). ROC analysis gives AUC = 0.78 (Figure S4A) when considering high-confidence known coupling data and suggested a threshold of LogRAi ≥ -1.0 for defining true couplings.   The score associated to this interaction has a LogRAi ≥ -1.0.
  Evidence (PMID 31142646; Homo sapiens, HEK-293A cell; Subtype(s): Gq; Source: Bouvier, Lambert, Martemyanov; Cell line: HEK293T (Bouvier, Martemyanov); HEK293 (Lambert); % of 1' G protein subtype (GproteinDb merged): 56%): Here, we directly assess coupling between 14 representative GPCRs and 16 Gα subunits, including one wild-type Gα subunit from each of the four families and 12 chimeras with exchanged C termini. We use a sensitive bioluminescence resonance energy transfer (BRET) assay that provides control over both ligand and nucleotide binding, and allows direct comparison across G protein families. We find that the Gs- and Gq-coupled receptors we studied are relatively promiscuous and always couple to some extent to Gi1 heterotrimers. In contrast, Gi-coupled receptors are more selective. Our results with Gα subunit chimeras show that the Gα C terminus is important for coupling selectivity, but no more so than the Gα subunit core.
  Evidence (PMID 35302493; Homo sapiens, HEK-293A cell; Subtype(s): GsL; Source: Bouvier, Lambert, Martemyanov; Cell line: HEK293T (Bouvier, Martemyanov); HEK293 (Lambert); % of 1' G protein subtype (GproteinDb merged): 100%): This study describes the development and validation of a genetically encoded ebBRET-based biosensor platform allowing live-cell mapping of GPCR-G protein coupling preferences covering 12 heterotrimeric G proteins. Profiling of 100 therapeutically relevant human GPCRs resulted in 1500 pathway-specific concentration-response curves and revealed a great diversity of coupling profiles ranging from exquisite selectivity to broad promiscuity.In our dataset, which is the first using unmodified GPCRs and Gα proteins (except for Gs), 29% of the receptors coupled to only one family, whereas others displayed more promiscuity by coupling to 2, 3, or 4 families (36%, 25%, and 10%, respectively).
  Evidence (PMID 37742189; Homo sapiens, HEK-293A cell; Subtype(s): GsL; Source: Bouvier, Lambert, Martemyanov; Cell line: HEK293T (Bouvier, Martemyanov); HEK293 (Lambert); % of 1' G protein subtype (GproteinDb merged): 100%): Here, we quantitatively measure the enzymatic activity of GPCRs in living cells and reveal the G protein selectivity of 124 GPCRs with the exact rank order of their G protein preference. Using this information, we establish a classification of GPCRs by functional selectivity, discover the existence of a G12/13-coupled receptor, G15-coupled receptors, and a variety of subclasses for Gi/o-, Gq-, and Gs-coupled receptors, culminating in development of the predictive algorithm of G protein selectivity.
41. HTR4 (5-hydroxytryptamine receptor 4) up-regulates the activity of GNAS by binding.
  Evidence (PMID 31160049; Homo sapiens; GPCR-Ga dataset): Here we systematically quantified ligand-induced interactions between 148 GPCRs and all 11 unique G alpha subunit C-termini. For each receptor, we probed chimeric G alpha subunit activation via a transforming growth factor-alpha (TGF alpha) shedding response in HEK293 cells lacking endogenous Gq/11- and G12/13- signaling.   We defined positive coupling if any member of the subfamily scored LogRAi ≥ -1 and negative coupling if all of the members scored LogRAi < -1 (Figure 3A-B). ROC analysis gives AUC = 0.78 (Figure S4A) when considering high-confidence known coupling data and suggested a threshold of LogRAi ≥ -1.0 for defining true couplings.   The score associated to this interaction has a LogRAi ≥ -1.0.
  Evidence (PMID 37742189; Homo sapiens, HEK-293A cell; Subtype(s): GsL; Source: Martemyanov; Cell line: HEK293T (Martemyanov); % of 1' G protein subtype (GproteinDb merged): 100%): Here, we quantitatively measure the enzymatic activity of GPCRs in living cells and reveal the G protein selectivity of 124 GPCRs with the exact rank order of their G protein preference. Using this information, we establish a classification of GPCRs by functional selectivity, discover the existence of a G12/13-coupled receptor, G15-coupled receptors, and a variety of subclasses for Gi/o-, Gq-, and Gs-coupled receptors, culminating in development of the predictive algorithm of G protein selectivity.
42. HTR6 (5-hydroxytryptamine receptor 6) up-regulates the activity of GNAS by binding.
  Evidence (PMID 37742189; Homo sapiens, HEK-293A cell; Subtype(s): GsL; Source: Martemyanov; Cell line: HEK293T (Martemyanov); % of 1' G protein subtype (GproteinDb merged): 100%): Here, we quantitatively measure the enzymatic activity of GPCRs in living cells and reveal the G protein selectivity of 124 GPCRs with the exact rank order of their G protein preference. Using this information, we establish a classification of GPCRs by functional selectivity, discover the existence of a G12/13-coupled receptor, G15-coupled receptors, and a variety of subclasses for Gi/o-, Gq-, and Gs-coupled receptors, culminating in development of the predictive algorithm of G protein selectivity.
  Evidence (PMID 31160049; Homo sapiens; GPCR-Ga dataset): Here we systematically quantified ligand-induced interactions between 148 GPCRs and all 11 unique G alpha subunit C-termini. For each receptor, we probed chimeric G alpha subunit activation via a transforming growth factor-alpha (TGF alpha) shedding response in HEK293 cells lacking endogenous Gq/11- and G12/13- signaling.   We defined positive coupling if any member of the subfamily scored LogRAi ≥ -1 and negative coupling if all of the members scored LogRAi < -1 (Figure 3A-B). ROC analysis gives AUC = 0.78 (Figure S4A) when considering high-confidence known coupling data and suggested a threshold of LogRAi ≥ -1.0 for defining true couplings.   The score associated to this interaction has a LogRAi ≥ -1.0.
43. HTR7 (5-hydroxytryptamine receptor 7) up-regulates the activity of GNAS by binding.
  Evidence (PMID 31160049; Homo sapiens; GPCR-Ga dataset): Here we systematically quantified ligand-induced interactions between 148 GPCRs and all 11 unique G alpha subunit C-termini. For each receptor, we probed chimeric G alpha subunit activation via a transforming growth factor-alpha (TGF alpha) shedding response in HEK293 cells lacking endogenous Gq/11- and G12/13- signaling.   We defined positive coupling if any member of the subfamily scored LogRAi ≥ -1 and negative coupling if all of the members scored LogRAi < -1 (Figure 3A-B). ROC analysis gives AUC = 0.78 (Figure S4A) when considering high-confidence known coupling data and suggested a threshold of LogRAi ≥ -1.0 for defining true couplings.   The score associated to this interaction has a LogRAi ≥ -1.0.
  Evidence (PMID 37742189; Homo sapiens, HEK-293A cell; Subtype(s): GsL, GsS; Source: Martemyanov, Roth; Cell line: HEK293T (Martemyanov, Roth); % of 1' G protein subtype (GproteinDb merged): 100%): Here, we quantitatively measure the enzymatic activity of GPCRs in living cells and reveal the G protein selectivity of 124 GPCRs with the exact rank order of their G protein preference. Using this information, we establish a classification of GPCRs by functional selectivity, discover the existence of a G12/13-coupled receptor, G15-coupled receptors, and a variety of subclasses for Gi/o-, Gq-, and Gs-coupled receptors, culminating in development of the predictive algorithm of G protein selectivity.